socs3a (ZFIN:ZDB-GENE-030131-7349)
GO-CAM causal activity model. Organism: Danio rerio.

Annotated activities:
- socs3a acts causally upstream of or within regeneration [PMID 22855815]
- socs3a acts causally upstream of or within posterior lateral line neuromast hair cell development [PMID 22855815]
- socs3a acts causally upstream of or within negative regulation of axon regeneration [PMID 24523552]
- socs3a acts causally upstream of or within retina morphogenesis in camera-type eye [PMID 23300608]